# The Capsular Polysaccharide Exporter (CPS-E) Family (TC 9.A.41)

Transporter Classification Database family. Class 9: Incompletely Characterized Transport Systems; subclass 9.A: Recognized transporters of unknown biochemical mechanism. 11 transport systems.

9.A.41.1.1  The capsular polysaccharide exporter HcsA/B (HcsB, 422 aas) (Sukupolvi-Petty et al., 2006)
Example: HcsA/B of Haemophilus influenzae HcsA (chaparone) (P44669) HcsB (putative transporter) (Q7WTM8) [Gram-negative bacteria]
Substrates: [3)-beta-D-galactopyranuronosyl-(1->3)-2-acetamido-4-amino-2,4,6-trideoxy-alpha-D-glucopyranosyl-(1->4)-beta-D-galactopyranurosyl-(1->]n
Proteins: hscA (P44669) - Chaperone protein HscA homolog - Haemophilus influenzae (strain ATCC 51907 / DSM 11121 / KW20 / Rd) - 1 TMS - Cell inner membrane / Multi-pass membrane protein; Q7WTM8 - HcsB - Haemophilus influenzae - Cell inner membrane / Multi-pass membrane protein
PMIDs: 12761153, 18298818, 7542800
Pfam: PF05159, PF00012

9.A.41.1.2  Capsular polysaccharide export protein, KpsC (675 aas)Gram-negative bacteriaKpsC of E. coli (P42217)
Substrates: [3)-beta-D-galactopyranuronosyl-(1->3)-2-acetamido-4-amino-2,4,6-trideoxy-alpha-D-glucopyranosyl-(1->4)-beta-D-galactopyranurosyl-(1->]n
Protein: kpsC (P42217) - Capsule polysaccharide export protein KpsC - Escherichia coli - Cytoplasm
PMIDs: 8397187, 7875563
Pfam: PF05159

9.A.41.1.3  Capsular polysaccharide export protein, KpsS (389 aas) Gram-negative bacteriaKpsS of E. coli (P42218)
Substrates: [3)-beta-D-galactopyranuronosyl-(1->3)-2-acetamido-4-amino-2,4,6-trideoxy-alpha-D-glucopyranosyl-(1->4)-beta-D-galactopyranurosyl-(1->]n
Protein: kpsS (P42218) - Capsule polysaccharide export protein KpsS - Escherichia coli - Cytoplasm
PMIDs: 8397187, 1735705
Pfam: PF05159

9.A.41.1.4  Uncharacterized protein of 583 aas.
Example: UP of Vibrio parahaemolyticus
Protein: WP_140338304.1 - hypothetical protein - Vibrio parahaemolyticus

9.A.41.1.5  Uncharacterized capsular polysaccharide biosynthesis protein of398 aas and possibly one N-terminal TMS.
Example: UP of Burkholderia pseudomallei
Protein: WP_076913246 - WP_076913246.1 capsular biosynthesis protein - Burkholderia pseudomallei - 1 TMS

9.A.41.1.6  Uncharacterized protein of 374 aas
Example: UP of Reinekea forsetii
Protein: WP_100256921.1 - hypothetical protein - Reinekea forsetii

9.A.41.1.7  Uncharacterized protein of 640 aas
Example: UP of Methylobacterium tarhaniae
Protein: WP_048453272.1 - hypothetical protein - Methylobacterium tarhaniae

9.A.41.1.8  Uncharacterized protein of 408 aas
Example: UP of Enterovibrio norvegicus
Protein: WP_017014026.1 - hypothetical protein - Enterovibrio norvegicus

9.A.41.1.9  Uncharacterized protein of 504 aas
Example: UP of Achromobacter pestifer
Protein: WP_175172760.1 - hypothetical protein - Achromobacter pestifer - 1 TMS

9.A.41.1.10  Uncharacterized protein of 486 aa
Example: UP of Candidatus Woesearchaeota archaeon (groundwater metagenome)
Protein: HIH46920 - HIH46920.1 TPA: hypothetical protein HA297_01340 - Candidatus Woesearchaeota archaeon - 1 TMS

9.A.41.1.11  Uncharacterized protein of 429 aas
Example: UP of Cytophagales bacterium (aquatic metagenome)
Protein: HBH23158.1 - TPA: hypothetical protein DDY13_07000 - Cytophagales bacterium